chromium hexavalent ion (part 1 of 2)
Mus musculus, Comparative Toxicogenomics Database, MeSH C074702

Chromium hexavalent ion affects the expression of mRNA:
- Aacs, Abca7, Abca8a, Abcb1b, Abcb4, Abcc1, Abce1, Abcg2, Abcg5, Abhd1, Abhd12, Abhd4, Acad10, Acad11, Ace, Ace2, Acot12, Acrbp, Acsl4, Acsm3, Adamts1, Adap2, Adck5, Adcy4, Adpgk, Adsl, Aen, Agmat, Agmo, Ago4, Agpat3, Agpat5, Agrn, Ak6, Akap9, Akr1b1, Akr1b8, Akr1c12, Aldh1l1, Aldh3b2, Aldoart2, Alox5, Alyref, Alyref2, Amdhd2, Amer2, Ammecr1, Amn, Ang4, Ankle1, Ankrd22, Ankrd39, Anp32b, Anp32e, Anpep, Aoc1, Dao, Apoa1, Apob, Apoc3, Appl2, Aqp5, Arhgap18, Arhgap45, Arhgef2, Armc10, Asah2, Asb13, Asns, Asph, Atad2, Atad3a, Atic, Atp1b1, Atp2b1, Atr, Atxn1, Aunip, Avpi1, B2m, B4galnt2, Bad, Bag2, Barx2, Bcar3, Bckdhb, Bcl2a1b, Bcl2l11, Bcs1l, Bet1, Bloc1s2, Bmp1, Bmp8a, Bok, Bola2, Bop1, Bora, Brca2, Brip1, Brix1, Bst1, Btbd6, Btbd9, Btd, Btf3, Btg2, Btnl1, Bub1, Bzw1, Bzw2, C1qbp, C2, Cables1, Cacng7, Cacybp, Cad, Camk2n1, Ca12, Cars1, Casp7, Cbr3, Cbx3, Ccdc86, Ccl11, Ccl17, Ccl20, Ccl24, Ccl5, Ccl6, Ccnb1, Ccnb1ip1, Ccnd2, Ccnf, Ccng2, Ccnh, Cct2, Cct3, Cct4, Cct6a, Cct6b, Cct7, Cct8, Cd244a, Cd320, Cd36, Cd3g, Cd44, Cd7, Cda, Cdc14a, Cdc7 (PMID 28472532)
- Cdca8, Cdh5, Cdhr2, Cdhr5, Cdip1, Cdk2ap1, Xtbd1, Cdr2l, Cdv3, Ceacam1, Ceacam18, Ceacam20, Cebpd, Cenpw, Cep43, Cetn3, Cfi, Cftr, Ch25h, Chac2, Chadl, Chchd6, Chd3, Chst4, Cilk1, Cinp, Cish, Cks2, Clca4b, Clec1b, Clec2h, Clec7a, Clic5, Clrn3, Cma2, Cmc2, Cmpk2, Cmss1, Cnn3, Cnnm2, Cnpy1, Cobl, Col2a1, Col6a1, Cotl1, Cox18, Cpa3, Cpap, Cpeb3, Crebl2, Crybb3, Csf2rb, Csf2rb2, Cstf2, Ctdsp2, Ctdspl, Ctnnal1, Ctns, Ctso, Ctss, Ctsw, Cul7, Cwh43, Cyb561d1, Cyb5rl, Cyp1a1, Cyp20a1, Cyp2b13, Cyp2b9, Cyp2c40, Cyp4a10, Cyp4f16, Cyp4f18, Cyp4v3, Cyp51, Cytip, D5Ertd579e, Dab1, Dact2, Dbf4, Dcst1, Dctpp1, Dcun1d4, Dcun1d5, Dcxr, Ddah1, Ddhd2, Ddx10, Ddx20, Ddx21, Ddx27, Ddx39a, Ddx51, Ddx60, Deaf1, Decr2, Def8, Defa21, Defa3, Dennd1b, Denr, Dgcr6, Dgkq, Dhfr, Dimt1, Dio1, Dmp1, Dna2, Dnajb1, Dnajb12, Dnajb3, Dnajc15, Dnajc28, Dnph1, Dock8, Dop1b, Dph5, Dpp4, Dppa3, Dppa5a, Dpyd, Dr1, Dusp12, Dut, Dync2i1, Dynll1, E2f2, Eaf1, Echdc3, Eci3, Ecscr, Edn1, Ednra, Eef1b2, Eef1d, Eef1e1, Efna1, Efnb2, Efr3b, Egr1, Eif1ax, Eif2b1, Eif2s1, Eif2s2, Eif2s3x-ps1, Eif3a, Eif3b, Eif3c, Eif3d, Eif3f (PMID 28472532)
- Eif3i, Eif3j1, Eif3j2, Eif3m, Eif4a1, Eif4b, Eif5, Eif5a, Eif5b, Elac2, Elmo1, Elmo2, Elmo3, Elmod3, Elp1, Emg1, Enc1, Enpp3, Enpp7, Epas1, Ephb3, Epn2, Eprs1, Eps8, Eps8l2, Ercc6l, Ergic1, Erh, Ero1a, Esf1, Espn, Etf1, Ethe1, Etl4, Etv4, Exosc2, Exosc6, F3, Fam110d, Fam111a, Fam114a1, Fam13a, Fam149a, Fam162a, Fam171a1, Mims1, Fam234a, Fam3c, Fam53b, Fam72a, Fam78a, Farsa, Farsb, Fas, Fastkd2, Fbf1, Fbl, Fbln1, Fbp1, Fbxo25, Fcf1, Fcgr3, Fcgrt, Fdft1, Fdps, Fdx2, Fen1, Fgf11, Fgfr4, Fgl2, Fhip2a, Fignl1, Fkbp4, Fkbp9, Flrt3, Flvcr2, Fmn1, Fmo4, Fosl1, Frmd8, Frrs1, Fst, Fuca2, Fus, Fut2, Fzd4, Fzd8, Fzd9, G6pc1, Gadd45gip1, Gal3st2, Galnt3, Gar1, Gart, Gas5, Gata5, Gbp2, Gchfr, Gcnt3, Gda, Gde1, Gdf15, Gdpd2, Get1, Gfer, Gfpt1, Ggct, Ggt1, Ghrl, Gimap3, Gimap6, Gk, Glrx3, Glul, Gmps, Gnl3, Gnpda1, Golga4, Golt1a, Gosr2, Gpatch4, Gpcpd1, Gpn1, Gpnmb, Gpt, Gpx2-ps1, Gramd1b, Gramd2b, Grina, Grpel1, Grwd1, Gskip, Gspt1, Gsr, Gtf2h1, Gtf2h3, Gtf3a, Gtpbp2, Gtpbp4, Guca2b, Gucd1, Gzf1, Gzma, Gzmb, Gzmd, H2ac10, H2ac13, H2ac15, H2ac20, H2ac25 (PMID 28472532)
- H2az1, H2-D4, H2-K1, H2-K2, H2-L, H2-M2, H2-Q1, H2-Q10, H2-Q2, H2-Q4, H2-T22, H2-T3, H3f3b, Hacd1, Hace1, Hacl1, Hadh, Hars1, Hck, Hcst, Hdac5, Heatr1, Hells, Helz2, Hes2, Hexb, Hexd, Hgh1, Hilpda, Hk2, Hmgb1, Hmgb2, Hmgcr, Hmgcs1, Hmgn1, Hmmr, Hmox1, Hnrnpa1, Hnrnpa3, Hnrnpab, Hnrnph1, Hnrnpm, Hnrnpu, Hpdl, Hs3st1, Hsd17b10, Hsd17b6, Hsp90aa1, Hsp90ab1, Hspa9, Hspbp1, Hspd1, Hspe1, Hspg2, Hsph1, Hvcn1, Hyou1, Iars1, Id4, Idh2, Idi1, Ido1, Ier3, Ifi35, Ifi47, Ifitm1, Ifitm2, Ifitm7, Ifngr2, Igflr1, Igsf23, Igsf3, Il13ra1, Il1rl1, Il2rb, Il33, Immp2l, Impdh2, Inf2, Inhba, Inpp5b, Insl6, Ip6k1, Ipo5, Ipo7, Ippk, Iqgap2, Iqgap3, Irak2, Irak4, Irf1, Irf7, Irgm2, Isoc2a, Isyna1, Itgae, Itgb7, Itm2b, Itpa, Jagn1, Jmjd7, Jun, Kalrn, Kbtbd11, Kctd10, Kctd5, Khnyn, Kif15, Kif23, Kif4, Kifc1, Kpna2, Kpnb1, Krabd3, Krt13, Krt15, Krt19, Krt7, Krtap4-6, Kti12, L2hgdh, Lamb1, Lamp3, Larp4, Larp7, Lars1, Las1l, Lat, Lbr, Lct, Ldhd, Ldlr, Leap2, Lect2, Lgr4, Lipe, Llph, Lmna, Lmo7, Lonp1, Loxl2, Lpar1, Lpar3, Lpgat1, Lrfn4, Lrp12, Lrpprc, Lrrc19, Lrrc57, Lsm14b (PMID 28472532)
- Lsm5, Lsm7, Lss, Ltb4r1, Ltc4s, Luzp1, Ly6g6c, Ly75, Lyar, Lyn, Lyrm4, Lyz1, Mad2l1, Maf, Mak16, Map3k6, Mapre3, Marchf6, Mars1, Matn2, Max, Mb21d2, Mccc2, Mcm2, Mcm5, Mcpt2, Mcpt4, Mcrip2, Mcts2, Me2, Mecr, Mep1b, Mertk, Mex3c, Mgam, Mgat1, Mgat3, Mgat4c, Mgrn1, Mia2, Mib2, Mid1ip1, Mif, Miga2, Mmp10, Mmp13, Mmp2, Mmp7, Mmp9, Mogs, Morc1, Mov10, Moxd1, Mphosph10, Mppe1, Mpzl2, Mri1, Mrm3, Mro, Mrpl19, Mrpl20, Mrpl21, Mrpl30, Mrpl32, Mrpl35, Mrpl38, Mrpl40, Mrpl46, Mrpl50, Mrpl53, Mrpl57, Mrps10, Mrps18b, Mrps2, Mrps22, Mrps25, Mrps26, Mrps27, Mrps28, Mrps6, Mrps7, Mrs2, Mrto4, Msmo1, Msra, Mt1, Mtg1, Mthfd1, Mtmr4, Mtus1, Muc13, Muc5ac, Mvd, Mvk, Mxd1, Mxi1, Mybbp1a, Myc, Mycbpap, Myef2, Myl7, Myom1, Naa10, Naa15, Naa50, Naca, Naga, Naip5, Nap1l1, Narf, Nars1, Nasp, Nat10, Ncapg2, Ncbp1, Nucleolin, Ncoa7, Neat1, Nek3, Nfkbie, Nhej1, Nherf4, Nhp2, Niban2, Nifk, Nkg7, Nle1, Nln, Nme1, Nme4, Nmi, Noa1, Nob1, Noc2l, Noc3l, Nol11, Nol8, Nolc1, Nomo1, Nop10, Nop16, Nop56, Nop58, Nop9, Nopchap1, Npm1, Npm3, Nr1i3, Nsa2, Nsl1 (PMID 28472532)
- Nsun2, Nt5c3, Nudcd2, Nudt4, Nufip1, Nup62, Nusap1, Oasl2, Oaz2, Odc1, Ogfod3, Optn, Or6n2, Orc6, Osbpl10, Osbpl11, Osbpl1a, Osmr, Otud3, Otud4, Otud6b, Ovol1, Oxct1, Pa2g4, Pabpc2, Pabpn1, Paics, Paqr8, Park7, Parp1, Parp12, Parp14, Parp4, Parp9, Parva, Pcnx1, Pcsk6, Pdcd11, Pde9a, Pdf, Pdgfc, Pdgfra, Pdia6, Pdk2, Pdzk1, Peds1, Pelo, Pepd, Pfkfb4, Pgap1, Pglyrp2, Pgm3, Phb1, Pheta1, Phlda1, Phlda2, Phlpp2, Phpt1, Phyh, Phyhd1, Pi4k2b, Pigr, Pip4p1, Pipox, Pitrm1, Pla2g12a, Pla2g2a, Pla2g4a, Pla2g4c, Pla2g6, Plac9, Plat, Plaur, Plek2, Plekha1, Plekhf1, Plekhg6, Plekhm3, Plgrkt, Plk2, Plp2, Pls1, Pls3, Plscr1, Pmepa1, Pno1, Pnpla2, Pnpt1, Pole4, Polr1b, Polr1d, Polr1e, Polr1g, Polr2e, Polr2f, Polr2h, Polr2l, Polr3k, Pop1, Pop5, Ppan, Ppargc1a, Ppia, Ppil1, Ppip5k1, Ppm1g, Ppm1j, Ppp1r14b, Ppp1r16a, Ppp3cc, Ppp3r1, Pprc1, Prdx3, Prelid2, Prkcd, Prkch, Prkcz, Prkg2, Prkrip1, Prmt3, Prmt5, Prmt7, Proser2, Proz, Prpf19, Prpf38a, Prps2, Prr15, Prr5l, Prrc1, Prrx1, Prss16, Prss27, Prss32, Prxl2a, Psat1, Psmb8, Psmb9, Psmd12, Psmd6, Psmg1, Psmg2, Psmg3, Ptgr1, Ptma, Ptprc, Ptpre, Ptprf, Ptpro, Ptprr (PMID 28472532)
- Pum3, Pus7, Pwp1, Pwp2, Pycr2, Pyroxd2, Qtrt1, Rab17, Rab43, Rabggtb, Rac2, Rack1, Rad54l, Ralgps2, Ran, Ranbp1, Ranbp2, Rangap1, Rangrf, Rap2a, Rars1, Rasal1, Rasal3, Rasgef1b, Rasgrp1, Rasl2-9, Rbm19, Rbm28, Rbm3, Rbm8a, Rbp1, Rcc2, Rcl1, Rcsd1, Rdh14, Rdh16, Rdh5, Rdh9, Rec8, Reg3a, Reg4, Relb, Rflnb, Rgcc, Rgs14, Rgs3, Rhbg, Rhebl1, Rhoq, Rigi, Rilp, Rims1, Rinl, Riok2, Rmdn2, Rmdn3, Rmnd5a, Rn45s, Rnf152, Rnf167, Rnf170, Rnf19b, Rnf31, Rnf7, Rnmt, Ros1, Rp2, Rpa3, Rpap3, Rpf2, Rpgrip1, Rpl10, Rpl10a, Rpl11, Rpl13, Rpl13a, Rpl14, Rpl15, Rpl17, Rpl18, Rpl19, Rpl21, Rpl22, Rpl22l1, Rpl23, Rpl23a, Rpl24, Rpl26, Rpl27a, Rpl29, Rpl3, Rpl30, Rpl31, Rpl34, Rpl35, Rpl35a, Rpl36, Rpl36a, Rpl36al, Rpl37, Rpl39, Rpl4, Rpl5, Rpl6, Rpl7, Rpl7a, Rplp0, Rpn1, Rpp30, Rpp38, Rps10, Rps12, Rps13, Rps15, Rps15a, Rps17, Rps19, Rps2, Rps21, Rps24, Rps25, Rps26, Rps28, Rps3, Rps3a1, Rps5, Rps6, Rps8, Rps9, Rpsa, Rrm2, Rrp12, Rrp1b, Rrp9, Rrs1, Rsad2, Rsl1d1, Rsl24d1, Rsrp1, Rtp4, Rundc3b, Ruvbl1, Rwdd1, Rwdd4a, S100a14, S100a16, S100a5, S100a6, Samd5, Samhd1, Sardh (PMID 28472532)
- Sarnp, Sash3, Scamp1, Scamp5, Scoc, Sdad1, Sec14l1, Sec14l2, Sec22c, Sectm1a, Sectm1b, Selplg, Serbp1, Serpina1d, Serpinh1, Set, Sf3b4, Sf3b5, Sfpq, Sgk1, Sgk2, Sgms2, Sh2d4a, Sh3bgrl2, Shmt1, Shmt2, Shroom3, Sidt2, Sirt2, Siva1, Ska1, Ska3, Skap1, Skic8, Sla, Slc12a2, Slc12a7, Slc13a1, Slc15a1, Slc16a10, Slc16a12, Slc17a4, Slc22a4, Slc25a22, Slc25a44, Slc26a6, Slc27a2, Slc27a4, Slc29a1, Slc2a1, Slc2a2, Slc2a5, Slc2a9, Slc30a10, Slc30a2, Slc31a1, Slc35a5, Slc35h1, Slc35d1, Slc35e2, Slc36a1, Slc37a4, Slc38a2, Slc43a2, Slc47a1, Slc4a5, Slc51b, Slc5a1, Slc5a11, Slc5a9, Slc6a20b, Slc6a8, Slco2a1, Slco2b1, Slit2, Smim3, Smlr1, Smoc1, Smpdl3b, Snhg1, Snhg5, Snhg7, Snhg8, Snora3, Snrpb, Snrpd1, Snrpd2, Snrpd3, Snrpe, Snta1, Snu13, Snx25, Snx29, Snx8, Soat2, Sorbs1, Sox9, Sp100, Sp110, Spdef, Specc1, Spn, Spns2, Spon2, Sptssb, Srebf2, Srsf2, Srsf5, Srsf6, Ssbp1, Ssrp1, St13, Stat1, Steap1, Stip1, Strap, Sult1b1, Suox, Susd2, Syncrip, Synpo, Syt8, Tac1, Taf1d, Taf9, Tap1, Tap2, Tapbp, Tapbpl, Tardbp, Tars1, Tax1bp1, Tbc1d10c, Tbc1d22b, Tbc1d8b, Tbk1, Tbx21, Tcf19, Tcf23, Tcp1, Tec, Teddm3, Telo2, Tex10, Tfdp1, Tff1, Tfrc, Tgfbi, Tgfbr2, Thap12 (PMID 28472532)
- Thoc3, Thop1, Thra, Timm13, Timm23, Timm50, Timm8a1, Timm9, Tinag, Tipin, Tm4sf1, Tm6sf2, Tmc5, Tmcc1, Tmed5, Tmem106a, Tmem119, Tmem135, Tmem140, Tmem147, Tmem158, Tmem219, Tmem243, Tmem252, Tmem263, Tmem70, Tmprss15, Tmsb10, Tmt1b, Tnfrsf12a, Tnfsf10, Tnfsf13b, Tnfsfm13, Tomm20, Tomm5, Tomm6, Tra2b, Traf4, Trafd1, Treh, Trem2, Trim12a, Trim28, Trim30a, Trim30d, Trim59, Trip6, Trmt10a, Trmt112, Trmt1l, Trmt2b, Trmt6, Trmt61a, Trpm4, Tsen15, Tsfm, Tspan1, Tspan8, Tspo, Tsr1, Ttc27, Ttc39a, Ttc39c, Tubb5, Txnl4a, Tymp, Tyms-ps, U2af1, Uba5, Uba52, Ube2l6, Ube2s, Ube3d, Uchl4, Uck2, Umps, Upb1, Ush1c, Usp14, Usp18, Usp40, Utp18, Utp20, Utp3, Utrn, Vars1, Vasn, Vav3, Vdr, Vegfa, Vps13d, Vps33a, Vrk1, Vstm2l, Vwa5a, Vwa8, Vwce, Wdr12, Wdr18, Wdr36, Wdr74, Wfdc17, Wfdc2, Wfs1, Xdh, Yae1d1, Yars2, Ybx1, Ypel3, Yrdc, Ywhag, Zap70, Zdhhc21, Zer1, Zfand5, Noazfp, Zfp428, Zfp593, Zfp704, Zfp84, Znfx1, Znhit3, Znhit6, Zwilch, Zwint (PMID 28472532)
- Alpk2, Capg, Col16a1, Dgkh, Fcgr4, Fgf9, Fkbp8, H2aj, Krt5, Krt6a, Krt8, Lars2, Mbnl3, Nrtn, Phactr1, Ppm1n, Sftpb, Sh3rf2, Speer4b, Tex101 (PMID 24374135)

Chromium hexavalent ion results in increased expression of protein:
- Clca1, Ctnnb1, Myl3, Nox1, Vcl (PMID 22552367)
- Map1lc3b, Rab10, Rab7, Sqstm1, Srebf1 (PMID 39121936)
- Fos, Hmox1, Jun (PMID 19654923)
- Mapk10, Mapk8, Mapk9 (PMID 19895865)
- Bnip3, Hif1a (PMID 36739042)
- Pink1, Prkn (PMID 32866567)
- H2ax (PMID 25352572)
- Mettl3 (PMID 35201342)
- Mki67 (PMID 38563870)
- Ptgs2 (PMID 22472290)

Chromium hexavalent ion results in decreased expression of protein:
- Cat, Eno3, Hbb-b1, Myh1, Sod1, Sod2, Tgm3, Trf (PMID 22552367)
- Sqstm1, Tomm20, Ythdf2 (PMID 36739042)
- Ifng (PMID 12722158)
- Mpc1 (PMID 38992767)
- Pdcd4 (PMID 27323401)

Chromium hexavalent ion results in increased phosphorylation of protein:
- Atf2, Elk1, Jun, Mapk1, Mapk8, Mapk9 (PMID 19654923)
- Mapk10, Mapk3 (PMID 19895865)
- Becn1 (PMID 36739042)
- Egfr (PMID 25477514)
- Gsk3b (PMID 22552367)
- H2ax (PMID 25288669)

Chromium hexavalent ion results in increased expression of mRNA:
- Nanog, Notch1, Pou5f1, Sox2 (PMID 19654923)
- Cyp1a1, Hmox1 (PMID 16517059)
- Slc11a2, Tfrc (PMID 24418189)
- Irf7 (PMID 19994902)
- Mir21a (PMID 27323401)
- Ptgs2 (PMID 22472290)
- Ythdc1 (PMID 36739042)

Chromium hexavalent ion results in decreased expression of mRNA:
- Cybrd1, Heph, Slc40a1, Slc46a1 (PMID 24418189)
- Fto, Mettl3, Ythdf2 (PMID 36739042)
- Myh6, Myh7 (PMID 19654923)
- Nqo1 (PMID 16517059)

Chromium hexavalent ion results in increased stability of mRNA:
- Bnip3, Hif1a (PMID 36739042)

Chromium hexavalent ion results in increased activity of protein:
- Casp3 (PMID 24374135)
- Cat (PMID 11337112)

Chromium hexavalent ion results in decreased activity of protein:
- Cat (PMID 16979809)
- Gsr (PMID 17498860)

Chromium hexavalent ion results in increased localization of protein:
- Map1lc3b, Plin2 (PMID 39121936)

Chromium hexavalent ion results in increased reduction of protein:
- Cycs (PMID 12049837)

Chromium hexavalent ion results in increased ubiquitination of protein:
- H2ax (PMID 25288669)

Interactions in context:
- [Potassium Dichromate results in increased abundance of chromium hexavalent ion] which results in increased expression of ACTA2 protein (PMID 31756458)
- SHH protein affects the reaction [[Potassium Dichromate results in increased abundance of chromium hexavalent ion] which results in increased expression of ACTA2 protein] (PMID 31756458)
- Acetylcysteine inhibits the reaction [chromium hexavalent ion results in increased phosphorylation of ATF2 protein] (PMID 19654923)
- MAP2K4 protein promotes the reaction [chromium hexavalent ion results in increased phosphorylation of ATF2 protein] (PMID 19654923)
- Melatonin inhibits the reaction [[sodium chromate(VI) results in increased abundance of chromium hexavalent ion] which results in increased phosphorylation of ATM protein] (PMID 35643323)
- [sodium chromate(VI) results in increased abundance of chromium hexavalent ion] which results in increased phosphorylation of ATM protein (PMID 35643323)
- ATR protein affects the reaction [chromium hexavalent ion results in increased phosphorylation of H2AX protein] (PMID 25288669)
- ATR protein affects the reaction [chromium hexavalent ion results in increased ubiquitination of H2AX protein] (PMID 25288669)
- Melatonin inhibits the reaction [[sodium chromate(VI) results in increased abundance of chromium hexavalent ion] which results in increased expression of BAX mRNA] (PMID 35643323)
- Melatonin inhibits the reaction [[sodium chromate(VI) results in increased abundance of chromium hexavalent ion] which results in increased expression of BAX protein] (PMID 35643323)
- [potassium chromate(VI) results in increased abundance of chromium hexavalent ion] which affects the expression of BAX mRNA (PMID 40016168)
- [sodium chromate(VI) results in increased abundance of chromium hexavalent ion] which results in increased expression of BAX mRNA (PMID 35643323)
- [sodium chromate(VI) results in increased abundance of chromium hexavalent ion] which results in increased expression of BAX protein (PMID 35643323)
- Melatonin inhibits the reaction [[sodium chromate(VI) results in increased abundance of chromium hexavalent ion] which results in increased expression of BBC3 mRNA] (PMID 35643323)
- [sodium chromate(VI) results in increased abundance of chromium hexavalent ion] which results in increased expression of BBC3 mRNA (PMID 35643323)
- Melatonin inhibits the reaction [[sodium chromate(VI) results in increased abundance of chromium hexavalent ion] which results in decreased expression of BCL2 mRNA] (PMID 35643323)
- [potassium chromate(VI) results in increased abundance of chromium hexavalent ion] which results in increased expression of BCL2 mRNA (PMID 40016168)
- [sodium chromate(VI) results in increased abundance of chromium hexavalent ion] which results in decreased expression of BCL2 mRNA (PMID 35643323)
- [sodium chromate(VI) results in increased abundance of chromium hexavalent ion] which results in decreased expression of BCL2 protein (PMID 35643323)
- Melatonin inhibits the reaction [[sodium chromate(VI) results in increased abundance of chromium hexavalent ion] which results in increased expression of BCL2L11 mRNA] (PMID 35643323)
- [sodium chromate(VI) results in increased abundance of chromium hexavalent ion] which results in increased expression of BCL2L11 mRNA (PMID 35643323)
- Acetylcysteine inhibits the reaction [chromium hexavalent ion results in increased phosphorylation of BECN1 protein] (PMID 36739042)
- BNIP3 protein affects the reaction [chromium hexavalent ion results in increased phosphorylation of BECN1 protein] (PMID 36739042)
- HIF1A protein affects the reaction [chromium hexavalent ion results in increased phosphorylation of BECN1 protein] (PMID 36739042)
- YTHDF2 protein inhibits the reaction [chromium hexavalent ion results in increased phosphorylation of BECN1 protein] (PMID 36739042)
- Acetylcysteine inhibits the reaction [chromium hexavalent ion results in increased expression of BNIP3 protein] (PMID 36739042)
- BNIP3 protein affects the reaction [chromium hexavalent ion affects the expression of and results in increased lipidation of MAP1LC3B protein] (PMID 36739042)
- BNIP3 protein affects the reaction [chromium hexavalent ion results in decreased expression of SQSTM1 protein] (PMID 36739042)
- BNIP3 protein affects the reaction [chromium hexavalent ion results in decreased expression of TOM20 protein] (PMID 36739042)
- chromium hexavalent ion results in increased expression of and results in decreased methylation of BNIP3 mRNA (PMID 36739042)
- HIF1A protein affects the reaction [chromium hexavalent ion results in increased expression of BNIP3 protein] (PMID 36739042)
- YTHDF2 protein inhibits the reaction [chromium hexavalent ion results in increased expression of BNIP3 protein] (PMID 36739042)
- YTHDF2 protein inhibits the reaction [chromium hexavalent ion results in increased stability of BNIP3 mRNA] (PMID 36739042)
- [potassium chromate(VI) results in increased abundance of chromium hexavalent ion] which results in increased expression of CASP3 mRNA (PMID 40016168)
- [potassium chromate(VI) results in increased abundance of chromium hexavalent ion] which results in increased expression of CASP3 protein (PMID 40016168)
- [Arsenates co-treated with chromium hexavalent ion] results in increased activity of CASP9 protein (PMID 19895865)
- [potassium chromate(VI) results in increased abundance of chromium hexavalent ion] which results in increased expression of CASP9 mRNA (PMID 40016168)
- [potassium chromate(VI) results in increased abundance of chromium hexavalent ion] which results in increased activity of CAT protein (PMID 40016168)
- [Potassium Dichromate results in increased abundance of chromium hexavalent ion] which results in increased activity of CAT protein (PMID 31756458)
- Melatonin inhibits the reaction [[sodium chromate(VI) results in increased abundance of chromium hexavalent ion] which results in increased expression of CCNB1 protein] (PMID 35643323)
- [sodium chromate(VI) results in increased abundance of chromium hexavalent ion] which results in increased expression of CCNB1 protein (PMID 35643323)
- [Potassium Dichromate results in increased abundance of chromium hexavalent ion] which results in increased expression of CCND1 mRNA (PMID 31756458)
- SHH protein affects the reaction [[Potassium Dichromate results in increased abundance of chromium hexavalent ion] which results in increased expression of CCND1 mRNA] (PMID 31756458)
- Melatonin inhibits the reaction [[sodium chromate(VI) results in increased abundance of chromium hexavalent ion] which results in decreased expression of CDK1 protein] (PMID 35643323)
- [sodium chromate(VI) results in increased abundance of chromium hexavalent ion] which results in decreased expression of CDK1 protein (PMID 35643323)
- Melatonin inhibits the reaction [[sodium chromate(VI) results in increased abundance of chromium hexavalent ion] which results in decreased expression of CDK2 protein] (PMID 35643323)
- [sodium chromate(VI) results in increased abundance of chromium hexavalent ion] which results in decreased expression of CDK2 protein (PMID 35643323)
- [chromium hexavalent ion co-treated with Benzo(a)pyrene] affects the expression of CDKN1A mRNA (PMID 25820237)
- [chromium hexavalent ion co-treated with Benzo(a)pyrene] affects the expression of CDKN1B mRNA (PMID 25820237)
- [chromium hexavalent ion co-treated with Benzo(a)pyrene] affects the expression of CDKN2A mRNA (PMID 25820237)
- [chromium hexavalent ion co-treated with Benzo(a)pyrene] affects the expression of CDKN2B mRNA (PMID 25820237)
- [chromium hexavalent ion co-treated with Benzo(a)pyrene] affects the expression of CDKN2C mRNA (PMID 25820237)
- [Potassium Dichromate results in increased abundance of chromium hexavalent ion] which results in increased expression of COL1A1 mRNA (PMID 31756458)
- SHH protein affects the reaction [[Potassium Dichromate results in increased abundance of chromium hexavalent ion] which results in increased expression of COL1A1 mRNA] (PMID 31756458)
- Ascorbic Acid inhibits the reaction [chromium hexavalent ion results in increased expression of CYP1A1 mRNA] (PMID 16517059)
- [chromium hexavalent ion co-treated with Benzo(a)pyrene] affects the expression of CYP1A1 mRNA (PMID 25820237)
- [chromium hexavalent ion co-treated with Benzo(a)pyrene] results in increased expression of CYP1A1 protein (PMID 25820237)
- [chromium hexavalent ion co-treated with Benzo(a)pyrene] affects the expression of CYP1B1 mRNA (PMID 25820237)
- [Potassium Dichromate results in increased abundance of chromium hexavalent ion] which results in increased expression of DES protein (PMID 31756458)
- SHH protein affects the reaction [[Potassium Dichromate results in increased abundance of chromium hexavalent ion] which results in increased expression of DES protein] (PMID 31756458)
- [potassium chromate(VI) results in increased abundance of chromium hexavalent ion] which results in increased expression of DNMT1 mRNA (PMID 40016168)
- chromium hexavalent ion inhibits the reaction [Zinc promotes the reaction [MTF1 protein binds to EP300 protein]] (PMID 18605988)
- EP300 protein inhibits the reaction [chromium hexavalent ion inhibits the reaction [Zinc results in increased expression of MT1 mRNA]] (PMID 21467744)
- [potassium chromate(VI) results in increased abundance of chromium hexavalent ion] which results in decreased expression of EZH2 mRNA (PMID 40016168)
- Acetylcysteine inhibits the reaction [chromium hexavalent ion results in increased expression of FOS protein] (PMID 19654923)
- [Arsenates co-treated with chromium hexavalent ion] results in increased expression of GCLC mRNA (PMID 19895865)
- [chromium hexavalent ion co-treated with Benzo(a)pyrene] affects the expression of GCLC mRNA (PMID 25820237)
- [chromium hexavalent ion co-treated with Benzo(a)pyrene] results in increased expression of GCLC protein (PMID 25820237)
- [chromium hexavalent ion co-treated with Benzo(a)pyrene] affects the expression of GCLM mRNA (PMID 25820237)
- [Potassium Dichromate results in increased abundance of chromium hexavalent ion] which results in increased expression of GLI1 mRNA (PMID 31756458)
- SHH protein affects the reaction [[Potassium Dichromate results in increased abundance of chromium hexavalent ion] which results in increased expression of GLI1 mRNA] (PMID 31756458)
- [Potassium Dichromate results in increased abundance of chromium hexavalent ion] which results in increased expression of GLI2 mRNA (PMID 31756458)
- [Potassium Dichromate results in increased abundance of chromium hexavalent ion] which results in increased expression of GLI2 protein (PMID 31756458)
- SHH protein affects the reaction [[Potassium Dichromate results in increased abundance of chromium hexavalent ion] which results in increased expression of GLI2 mRNA] (PMID 31756458)
- SHH protein affects the reaction [[Potassium Dichromate results in increased abundance of chromium hexavalent ion] which results in increased expression of GLI2 protein] (PMID 31756458)
- [Potassium Dichromate results in increased abundance of chromium hexavalent ion] which results in increased activity of GPT protein (PMID 31756458)
- [chromium hexavalent ion co-treated with Benzo(a)pyrene] affects the expression of GPX1 mRNA (PMID 25820237)
- [Arsenates co-treated with chromium hexavalent ion] results in increased expression of GPX2 mRNA (PMID 19895865)
- [chromium hexavalent ion co-treated with Benzo(a)pyrene] affects the expression of GPX4 mRNA (PMID 25820237)
- [Carmustine results in decreased activity of GSR protein] which results in decreased susceptibility to chromium hexavalent ion (PMID 17498860)
- [chromium hexavalent ion co-treated with Benzo(a)pyrene] affects the expression of GSTA4 mRNA (PMID 25820237)
- [chromium hexavalent ion co-treated with Benzo(a)pyrene] affects the expression of GSTM5 mRNA (PMID 25820237)
- [chromium hexavalent ion co-treated with Benzo(a)pyrene] affects the expression of GSTP1 mRNA (PMID 25820237)
- Melatonin inhibits the reaction [[sodium chromate(VI) results in increased abundance of chromium hexavalent ion] which results in increased expression of H2AX protein] (PMID 35643323)
- [sodium chromate(VI) results in increased abundance of chromium hexavalent ion] which results in increased expression of H2AX protein (PMID 35643323)
- [Potassium Dichromate results in increased abundance of chromium hexavalent ion] which results in increased expression of HHIP mRNA (PMID 31756458)
- Acetylcysteine inhibits the reaction [chromium hexavalent ion results in increased expression of HIF1A protein] (PMID 36739042)
- chromium hexavalent ion results in increased expression of and results in decreased methylation of HIF1A mRNA (PMID 36739042)
- HIF1A protein affects the reaction [chromium hexavalent ion affects the expression of and results in increased lipidation of MAP1LC3B protein] (PMID 36739042)
- HIF1A protein affects the reaction [chromium hexavalent ion results in decreased expression of SQSTM1 protein] (PMID 36739042)
- HIF1A protein affects the reaction [chromium hexavalent ion results in decreased expression of TOM20 protein] (PMID 36739042)
- YTHDF2 protein inhibits the reaction [chromium hexavalent ion results in increased expression of HIF1A protein] (PMID 36739042)
- YTHDF2 protein inhibits the reaction [chromium hexavalent ion results in increased stability of HIF1A mRNA] (PMID 36739042)
- Acetylcysteine inhibits the reaction [chromium hexavalent ion results in increased expression of HMOX1 protein] (PMID 19654923)
- [Arsenates co-treated with chromium hexavalent ion] results in increased expression of HMOX1 mRNA (PMID 19895865)
- [Arsenates co-treated with chromium hexavalent ion] results in increased expression of HMOX1 protein (PMID 19895865)
- Ascorbic Acid inhibits the reaction [chromium hexavalent ion results in increased expression of HMOX1 mRNA] (PMID 16517059)
- [chromium hexavalent ion co-treated with Benzo(a)pyrene] affects the expression of HMOX1 mRNA (PMID 25820237)
- [chromium hexavalent ion co-treated with Benzo(a)pyrene] affects the expression of HRAS mRNA (PMID 25820237)
- [chromium hexavalent ion results in decreased expression of HSD3B1 protein] which results in decreased abundance of Testosterone (PMID 39121936)
- Plant Extracts inhibits the reaction [chromium hexavalent ion results in decreased expression of IFNG protein] (PMID 12722158)
- [Potassium Dichromate results in increased abundance of chromium hexavalent ion] which results in increased expression of IHH mRNA (PMID 31756458)
- IKBKB protein affects the reaction [chromium hexavalent ion results in increased expression of PTGS2 mRNA] (PMID 22472290)
- IKBKB protein affects the reaction [chromium hexavalent ion results in increased phosphorylation of and results in increased degradation of NFKBIA protein] (PMID 22472290)
- IKBKB protein affects the reaction [chromium hexavalent ion results in increased phosphorylation of JUN protein] (PMID 22472290)
- Acetylcysteine inhibits the reaction [[Potassium Dichromate results in increased abundance of chromium hexavalent ion] which results in increased expression of IL1B protein] (PMID 36880428)
- [Potassium Dichromate results in increased abundance of chromium hexavalent ion] which results in increased expression of IL1B mRNA (PMID 36880428)
- Acetylcysteine inhibits the reaction [[Potassium Dichromate results in increased abundance of chromium hexavalent ion] which results in increased expression of IL6 protein] (PMID 36880428)
- [Arsenates co-treated with chromium hexavalent ion] results in increased expression of IL6 protein (PMID 19895865)
- [chromium hexavalent ion co-treated with Benzo(a)pyrene] affects the expression of IL6 mRNA (PMID 25820237)
- [Potassium Dichromate results in increased abundance of chromium hexavalent ion] which results in increased expression of IL6 mRNA (PMID 36880428)
- Acetylcysteine inhibits the reaction [chromium hexavalent ion results in increased phosphorylation of JUN protein] (PMID 19654923)
- chromium hexavalent ion promotes the reaction [JUN protein binds to PTGS2 promoter] (PMID 22472290)
- [chromium hexavalent ion promotes the reaction [JUN protein binds to PTGS2 promoter]] which results in increased expression of PTGS2 mRNA (PMID 22472290)
- JUN protein mutant form inhibits the reaction [chromium hexavalent ion results in increased phosphorylation of NFKBIA protein] (PMID 22472290)
- MAP2K4 protein promotes the reaction [chromium hexavalent ion results in increased phosphorylation of JUN protein] (PMID 19654923)
